Ligand: PCDHAC1
Organism: Homo sapiens
Protein name: Protocadherin alpha-C1

Receptors in cell-cell communication lists:
1. MICA (MHC class I polypeptide-related sequence A): listed by Cellinker (via LIANA)
2. PCDHAC1 (Protocadherin alpha-C1): listed by CellChatDB v2; PCDH signalling; cell-cell contact; PMID 35253643, 32694982